PI3K/AKT/mTOR Pathway
Targeting the PI3K/AKT/mTOR pathway in lung cancer: mechanisms and therapeutic targeting. Min Qiang, et al. Front Pharmacol. 2025;16(NA). PMC11877449, F2

Schematic Representation of the PI3K/AKT/mTOR Pathway. This figure illustrates the PI3K/AKT/mTOR pathway involved in cell growth, protein synthesis, lipid biogenesis, and autophagy regulation. Upon activation of receptor tyrosine kinases (RTKs) such as EGFR, IGF1-R, and HER2/neu, PI3K is activated, converting PIP2 to PIP3. This leads to the activation of AKT via phosphorylation at T308 by PDK1 and S473 by mTORC2. Activated AKT regulates the TSC1-TSC2 complex, which controls Rheb GTPase, thereby activating mTORC1. mTORC1 promotes protein synthesis (via 4E-BP1 and S6K), lipid biogenesis (via SREBP1 and PPARγ), and autophagy regulation (via ULK1)

Text mining of the figure suggests these Homo sapiens genes: RHEB, EGFR, IGF1R, ULK1
